MNXR150153: R08157

Reaction: Octanoyl-ACP (MNXM728540) + H2O (WATER) = ACP (MNXM740696) + octanoate (MNXM750)
Not balanced or not checked.
Compounds:
- Octanoyl-ACP (MNXM728540; seedM:cpd11470)
- H2O (WATER; mnx:WATER), H2O, charge 0, SMILES [H]O[H]
- ACP (MNXM740696; seedM:cpd11493)
- octanoate (MNXM750; chebi:25646), C8H15O2, charge -1, SMILES CCCCCCCC(=O)[O-]
EC numbers: 3.1.2.-; 3.1.2.14 (oleoyl-[acyl-carrier-protein] hydrolase)

The same reaction in each source database:
- ModelSEED rxn08438 (R08157; fatty-acyl-ACP hydrolase; fatty-acyl-ACP hydrolase (n-C8:0); octanoyl-[acyl-carrier protein] hydrolase): H2O + Octanoyl-ACP = H+ + octanoate + ACP
- ModelSEED rxn34727 (fatty-acyl-ACP hydrolase (n-C8:0); R_FA80ACPHi; fatty-acyl-ACP hydrolase; octanoyl-[acyl-carrier protein] hydrolase): H2O + Octanoyl-ACP = H+ + octanoate + ACP
